Text mining of the figure suggests these Homo sapiens genes: MTOR, ATG5, ATG7

Caption: RSV regulates ZEA-induced mitochondrial autophagy and cellular autophagy through PI3K/Akt/mTOR and AMPK signaling pathways
Paper: Protective and Detoxifying Effects of Resveratrol on Zearalenone-Mediated Toxicity: A Review. Qiongxia Lv, et al. Int J Mol Sci. 2024 Oct;25(20). PMC11507252, F7
Pathway figure: Protective and Detoxifying Effects of Resveratrol on Zearalenone-Mediated Toxicity: A Review
